Glycan: (Gal)1 (GalNAc)1 (Ser/Thr)1
KEGG glycan G00034

Properties
* Mass: 365.3 (Ser/Thr)
* Composition: (Gal)1 (GalNAc)1 (Ser/Thr)1

Pathways
* Mucin type O-glycan biosynthesis (map00512)
* Metabolic pathways (map01100)

Cross-references
* GlyTouCan: G76355TG
* JCGGDB: JCGG-STR004703
